Relations of Homo sapiens SULT2B1 in KEGG, through Pathway Commons
The pairs below are inferred automatically from reactions and complexes. Any citations are for those, not for the pair itself.

SULT2B1 catalyses a step that follows the step catalysed by DHCR7 [PMID 9465114, 9634533, 9653161, 9683613, 12145317]; GAL3ST1; GUSB; LIPA; SOAT1.
SULT2B1 catalyses a step that precedes the step catalysed by GAL3ST1.